2q11.2 copy number variation syndrome
Organism: Homo sapiens. WikiPathways WP5221.
Classified as: attention deficit hyperactivity disorder; chromosomal duplication syndrome; disease pathway; chromosomal deletion syndrome

The 2q11.2 copy number variation syndrome can result in the loss of up to 27 protein-coding genes. Patients with 2q11.2 deletions were reported to have developmental delay, speech delay and ADHD, while subjects with 2q11.2 duplications apart from developmental delay had gastroesophageal reflux and short stature (DOI: 10.1002/ajmg.a.37269).

Interactions (the order is not curated; it follows the arrows of the diagram):
1. PARL cleaves STARD7 (PMID 29301859)
2. STARD7 leads to [Glycerophospholipid biosynthesis] (PMID 23507753)
3. STARD7 leads to phosphatidylcholines [mitochondria] (dashed line; PMID 29301859)
4. KANSL3 binds NSL complex (PMID 20018852)
5. NSL complex modifies Acetylation of histone H4 (PMID 28450392)
6. ADRA2B leads to [G alpha (z) signaling events] (PMID 11313909, 23105096)
7. ASTL cleaves ZP2 (dashed line; Rat, non-human primates studies; PMID 24038607)
8. ZP2 inhibits Polyspermy
9. ZP2 leads to fertilization
10. TMEM127 inhibits [mTOR signaling] (PMID 20154675)
11. NCAPH binds Condensin I complex
12. Condensin I complex leads to chromosome condensation (Xenopus was used in one study; PMID 11136719, 14607834, 15146063)
13. NEURL3 leads to E3 ubiquitin-protein ligase (PMID 30111563)
14. CIAO1 binds CIA Complex:CIAO2A:CIAO2B:CIAO1:MMS19 complex (PMID 23891004)
15. CIA Complex:CIAO2A:CIAO2B:CIAO1:MMS19 complex leads to Incorporation of iron-sulfur cluster in proteins (One study used yeasts as model; PMID 16314508, 29309586, 23585563, 23891004)
16. SNRNP200 binds U4/U6.U5 snRNP complex (PMID 30705154, 23045696, 28502770, 28781166, 29361316, 30315277, 29360106, 29301961, 30728453)
17. U4/U6.U5 snRNP complex cleaves Pre-mRNA (PMID 16723661, 9539711)
18. ITPRIPL1 leads to Exact function unknown
19. ARID5A binds AT-rich stretches DNA (PMID 8649988)
20. ARID5A binds IL6 RNA (dashed line; PMID 31867000)
21. ARID5A binds STAT3 RNA (dashed line; PMID 31867000)
22. AT-rich stretches DNA leads to Regulates gene expressison (PMID 8649988)
23. AT-rich stretches DNA modifies Acetylation of histone H3 (dashed line; Mice cell line used; PMID 21346191)
24. Acetylation of histone H3 stimulates chondrocyte differentiation
25. COL2A1 -> COL2A1 (transcription/translation) (catalysed by Regulates gene expressison; PMID 21346191)
26. MAPK3 is converted to MAPK3 (catalysed by DUSP2; PMID 28252035)
27. MAPK1 is converted to MAPK1 (catalysed by DUSP2; PMID 17208316, 20347885, 20463170, 22569528, 28252035)
28. PLXNB2 stimulates SEMA4C (PMID 29555978)
29. SEMA4C stimulates RHOA (PMID 29555978)
30. SEMA4C stimulates [p38 MAPK signaling pathway] (dashed line; Rats were used; PMID 17498836)
31. [p38 MAPK signaling pathway] stimulates myogenic differentiation
32. FER1L5 leads to [myoblast fusion] (dashed line; Mouse cell line used; PMID 33182221)
33. CNNM4 binds COX11 (dashed line; Rats were used; PMID 15840172)
34. CNNM4 leads to Metal transporter (Mice were used; PMID 25347473, 24706765, 27006114)
35. CNNM3 leads to Metal transporter (dashed line; Murine CNNM3 was used; PMID 28246390)
36. ANKRD23 leads to Exact function unknown
37. ANKRD39 leads to Exact function unknown
38. FAM178B leads to Exact function unknown
39. ERBB2 is converted to ERBB2 (catalysed by SEMA4C; PMID 29555978)
40. glycoproteins [ER] leads to glycoproteins (catalysed by LMAN2L; PMID 12878160, 10559958, 18025080)

Also drawn, without a connecting line: STARD7-AS1; MIR3127

Genes and proteins (36): IL6, RHOA, NEURL3, STARD7-AS1, MIR3127, SNRNP200, COL2A1, COX11, ASTL, ADRA2B, CIAO2A, ZP2, STARD7, TMEM127, ANKRD39, DUSP2, PARL, LMAN2L, SEMA4C, MAPK3, PLXNB2, CNNM3, NCAPH, MAPK1, ARID5A, CIAO2B, STAT3, CIAO1, MMS19, ERBB2, ANKRD23, FER1L5, FAM178B, ITPRIPL1, KANSL3, CNNM4

Metabolites: glycoproteins (CHEBI:17089), phosphatidylcholines (CHEBI:49183), Pre-mRNA (CHEBI:139356)

Linked pathways: Glycerophospholipid biosynthesis; mTOR signaling; p38 MAPK signaling pathway; myoblast fusion; G alpha (z) signaling events
Diagram labels: chr2:96,742,409; Legend; Gene or gene product; Metabolite; chr2:97,677,516; MicroRNA or other RNA gene; Pseudogene; Pathway; Binding; Conversion; Stimulation of enzyme or gene leading to its activation or expression; Catalysis of compound by enzyme; Inhibition of function or process; Transcription-translation of gene; Unclear interaction mechanism or unclear intermediates; Translocation
References:
- Rafiullah R et al. (2016) Homozygous missense mutation in the LMAN2L gene segregates with intellectual disability in a large consanguineous Pakistani family. J Med Genet. PMID 26566883
- Laggerbauer B et al. (1998) The human U5-200kD DEXH-box protein unwinds U4/U6 RNA duplices in vitro. Proc Natl Acad Sci U S A. PMID 9539711
- Bertram K et al. (2017) Cryo-EM Structure of a Pre-catalytic Human Spliceosome Primed for Activation. Cell. PMID 28781166
- Liu S et al. (2006) The network of protein-protein interactions within the human U4/U6.U5 tri-snRNP. RNA. PMID 16723661
- Yamazaki D et al. (2016) The Mg2+ transporter CNNM4 regulates sperm Ca2+ homeostasis and is essential for reproduction. J Cell Sci. PMID 27006114
- Li C et al. (2012) Rab26 modulates the cell surface transport of α2-adrenergic receptors from the Golgi. J Biol Chem. PMID 23105096
- Ono T et al. (2004) Spatial and temporal regulation of Condensins I and II in mitotic chromosome assembly in human cells. Mol Biol Cell. PMID 15146063
- Chen YQ et al. (2008) AGPAT6 is a novel microsomal glycerol-3-phosphate acyltransferase. J Biol Chem. PMID 18238778
- Kamiya Y et al. (2008) Molecular basis of sugar recognition by the human L-type lectins ERGIC-53, VIPL, and VIP36. J Biol Chem. PMID 18025080
- Riley KN et al. (2015) Recurrent deletions and duplications of chromosome 2q11.2 and 2q13 are associated with variable outcomes. Am J Med Genet A. PMID 26227573
- Zhang X et al. (2017) An Atomic Structure of the Human Spliceosome. Cell. PMID 28502770
- Hirata Y et al. (2014) Mg2+-dependent interactions of ATP with the cystathionine-β-synthase (CBS) domains of a magnesium transporter. J Biol Chem. PMID 24706765
- Zhang H et al. (2017) PRL3 phosphatase active site is required for binding the putative magnesium transporter CNNM3. Sci Rep. PMID 28246390
- Zhang X et al. (2019) Structures of the human spliceosomes before and after release of the ligated exon. Cell Res. PMID 30728453
- Huang TH et al. (1996) Repression by a differentiation-specific factor of the human cytomegalovirus enhancer. Nucleic Acids Res. PMID 8649988
- Perander M et al. (2017) Regulation of atypical MAP kinases ERK3 and ERK4 by the phosphatase DUSP2. Sci Rep. PMID 28252035
- Seki M et al. (2013) IOP1 protein is an external component of the human cytosolic iron-sulfur cluster assembly (CIA) machinery and functions in the MMS19 protein-dependent CIA pathway. J Biol Chem. PMID 23585563
- Zhao Y et al. (2018) Neuralized E3 Ubiquitin Protein Ligase 3 Is an Inducible Antiviral Effector That Inhibits Hepatitis C Virus Assembly by Targeting Viral E1 Glycoprotein. J Virol. PMID 30111563
- Kim KS et al. (2018) Cytosolic HSC20 integrates de novo iron-sulfur cluster biogenesis with the CIAO1-mediated transfer to recipients. Hum Mol Genet. PMID 29309586
- Balk J et al. (2005) The essential WD40 protein Cia1 is involved in a late step of cytosolic and nuclear iron-sulfur protein assembly. Mol Cell Biol. PMID 16314508
- Ho MK et al. (2001) G(z) signaling: emerging divergence from G(i) signaling. Oncogene. PMID 11313909
- Kondoh K et al. (2007) Regulation of MAP kinases by MAP kinase phosphatases. Biochim Biophys Acta. PMID 17208316
- Fica SM et al. (2019) A human postcatalytic spliceosome structure reveals essential roles of metazoan factors for exon ligation. Science. PMID 30705154
- Roskoski R Jr (2012) ERK1/2 MAP kinases: structure, function, and regulation. Pharmacol Res. PMID 22569528
- Takemoto A et al. (2004) Cell cycle-dependent phosphorylation, nuclear localization, and activation of human condensin. J Biol Chem. PMID 14607834
- Wu D et al. (2017) O-LinkedN-acetylglucosamine transferase 1 regulates global histone H4 acetylation via stabilization of the nonspecific lethal protein NSL3. J Biol Chem. PMID 28450392
- Bermudez O et al. (2010) The dual-specificity MAP kinase phosphatases: critical roles in development and cancer. Am J Physiol Cell Physiol. PMID 20463170
- Stehling O et al. (2013) Human CIA2A-FAM96A and CIA2B-FAM96B integrate iron homeostasis and maturation of different subsets of cytosolic-nuclear iron-sulfur proteins. Cell Metab. PMID 23891004
- Patterson KI et al. (2010) DUSP26 negatively affects the proliferation of epithelial cells, an effect not mediated by dephosphorylation of MAPKs. Biochim Biophys Acta. PMID 20347885
- Flores-Martin J et al. (2013) The Lipid Transfer Protein StarD7: Structure, Function, and Regulation. Int J Mol Sci. PMID 23507753
- Santos KF et al. (2012) Structural basis for functional cooperation between tandem helicase cassettes in Brr2-mediated remodeling of the spliceosome. Proc Natl Acad Sci U S A. PMID 23045696
- Saita S et al. (2018) PARL partitions the lipid transfer protein STARD7 between the cytosol and mitochondria. EMBO J. PMID 29301859
- Kimura K et al. (2001) Chromosome condensation by a human condensin complex in Xenopus egg extracts. J Biol Chem. PMID 11136719
- Qin Y et al. (2010) Germline mutations in TMEM127 confer susceptibility to pheochromocytoma. Nat Genet. PMID 20154675
- Pires ES et al. (2013) SAS1B protein [ovastacin] shows temporal and spatial restriction to oocytes in several eutherian orders and initiates translation at the primary to secondary follicle transition. Dev Dyn. PMID 24038607
- Takeuchi K et al. (2009) Biochemistry, physiology, and genetics of GPAT, AGPAT, and lipin enzymes in triglyceride synthesis. Am J Physiol Endocrinol Metab. PMID 19336658
- Guo D et al. (2005) Physical interaction and functional coupling between ACDP4 and the intracellular ion chaperone COX11, an implication of the role of ACDP4 in essential metal ion transport and homeostasis. Mol Pain. PMID 15840172
- Cai Y et al. . PMID 20018852
- Nyati KK et al. (2019) Arid5a Regulation and the Roles of Arid5a in the Inflammatory Response and Disease. Front Immunol. PMID 31867000
- Haselbach D et al. (2018) Structure and Conformational Dynamics of the Human Spliceosomal BactComplex. Cell. PMID 29361316
- Amano K et al. (2011) Arid5a cooperates with Sox9 to stimulate chondrocyte-specific transcription. Mol Biol Cell. PMID 21346191
- Zhan X et al. (2018) Structures of the human pre-catalytic spliceosome and its precursor spliceosome. Cell Res. PMID 30315277
- De Fusco M et al. (2014) The α2B-adrenergic receptor is mutant in cortical myoclonus and epilepsy. Ann Neurol. PMID 24114805
- Appenzeller C et al. (1999) The lectin ERGIC-53 is a cargo transport receptor for glycoproteins. Nat Cell Biol. PMID 10559958
- Zhan X et al. (2018) Structure of a human catalytic step I spliceosome. Science. PMID 29301961
- Wu H et al. (2007) Sema4C participates in myogenic differentiation in vivo and in vitro through the p38 MAPK pathway. Eur J Cell Biol. PMID 17498836
- Funato Y et al. (2014) Membrane protein CNNM4-dependent Mg2+ efflux suppresses tumor progression. J Clin Invest. PMID 25347473
- Usha Kalyani R et al. (2020) Fer1L5, a Dysferlin Homologue Present in Vesicles and Involved in C2C12 Myoblast Fusion and Membrane Repair. Biology (Basel). PMID 33182221
- Shindou H et al. (2009) Acyl-CoA:lysophospholipid acyltransferases. J Biol Chem. PMID 18718904
- Gurrapu S et al. (2018) Sema4C/PlexinB2 signaling controls breast cancer cell growth, hormonal dependence and tumorigenic potential. Cell Death Differ. PMID 29555978
- Neve EP et al. (2003) VIPL, a VIP36-like membrane protein with a putative function in the export of glycoproteins from the endoplasmic reticulum. Exp Cell Res. PMID 12878160
- Zhang X et al. (2018) Structure of the human activated spliceosome in three conformational states. Cell Res. PMID 29360106
- Martin CA et al. (2016) Mutations in genes encoding condensin complex proteins cause microcephaly through decatenation failure at mitosis. Genes Dev. PMID 27737959